GlmT, SAM-dependent C-methyltransferase (MITE MITE0000549; uniprot Q9Z4W6, genpept CAB38586.1)

Organism: Streptomyces coelicolor A3(2)
Cluster: CDA1b, CDA2a, CDA2b, CDA3a (MIBiG BGC0000315)
Cofactors: SAM
Methylates C-3 of 2-oxoglutarate (α-ketoglutarate); the product is transaminated by the branched-chain aminotransferase IlvE to (2S,3R)-3-methyl-L-glutamate, the 3-MeGlu residue of the calcium-dependent antibiotic (CDA). GlmT is a homologue of DptI and LptI from other pathways that catalyze the same

Reaction 1: methylation. C-methylation of C-3 of 2-oxoglutarate to give (3R)-3-methyl-2-oxoglutarate
  O=C(O)CCC(=O)C(=O)O => C[C@H](CC(=O)O)C(=O)C(=O)O (the product is transaminated by IlvE (SCO5523) to (2S,3R)-3-methyl-L-glutamate) [intermediate]
  reaction SMARTS: [#8:1]=[#6:2](-[#8:3])-[#6:4]-[#6:5]-[#6:6](=[#8:7])-[#6:8](=[#8:9])-[#8:10]>>[#6]-[#6@H:5](-[#6:4]-[#6:2](=[#8:1])-[#8:3])-[#6:6](=[#8:7])-[#6:8](=[#8:9])-[#8:10]
  evidence: In vitro assay, Knock-out studies; doi:10.1021/ja074427i, doi:10.1021/ja062960c

References: doi:10.1021/ja074427i, doi:10.1021/ja062960c